# IL11
Type: protein
Organism: Homo sapiens
Identifier: P20809
Protein name: Interleukin-11

Curated causal relations that act on it:
1. Activated PSC (phenotype) up-regulates IL11.
  Evidence (PMID 30996350; Homo sapiens, pancreatic cancer cell): IL6 has been implicated in PDAC, and all its family members, like LIF, bind to receptor complexes containing GP130 to activate similar signal cascades, such as the STAT3 pathway. In our initial screens, IL6 and IL11 were also found to be produced by PSCs